TNFRSF10A (tumor necrosis factor receptor superfamily, member 10a)
Signalling relations curated in SPIKE. Organism: Homo sapiens.

- Member of: TNFRSF10 (family); DISC (complex); TNFR-Signalosome (complex); TRAILR (family)
- Upstream: TP53 activates (+) TNFRSF10A by transcription regulation. Automated transfer [Guan 2001, PMID 11382926]
- Upstream: NFkB activates (+) TNFRSF10A by transcription regulation [Ravi 2001, PMID 11283615]
- Upstream: TNFSF10 activates (+) TNFRSF10A by physical interaction [Kimberley 2004, PMID 15538968]
- Downstream: TNFRSF10A activates (+) TNFRSF10B by physical interaction [Schneider 1997, PMID 9430228]
- Downstream: TNFRSF10A activates (+) RIPK1 by physical interaction [Chaudhary 1997, PMID 9430227]
- Downstream: TNFRSF10A activates (+) TRADD by physical interaction [Schneider 1997, PMID 9430228] [Chaudhary 1997, PMID 9430227]
- Downstream: TNFRSF10A activates (+) FADD by physical interaction [Schneider 1997, PMID 9430228] [Chaudhary 1997, PMID 9430227]
- Interacts with: COL2A1 (IP) [PMID 16189514]; CD4 (IP) [PMID 16189514]; BTK [PMID 15007095]; FADD (IP) [PMID 10894160, 16189514]; TNFSF10 (IP) [PMID 16189514]; CASP8 [PMID 19427028]; ARAP1 (Y2H) [PMID 18165900]